CYP11B2: pathway-derived functional interactions
Reactome functional interaction network. Organism: Homo sapiens.

- CYP11B2 is acted on by [expression control] ATF1, ATF2, CREB1.